E3 ubiquitin ligase: RNF20 (ring finger protein 20)
Species: Homo sapiens
Database: UbiBrowser, known E3 ligase substrates
Description: E3 family: RING

Substrates (4):
- H2BC1 (H2B clustered histone 1): Monoubiquitination of Lys-122 by the RNF20/40 complex gives a specific tag for epigenetic transcriptional activation and is also prerequisite for histone H3 'Lys-4' and 'Lys-79' methylation
- H2BC21 (H2B clustered histone 21): PMID 21443952
- H2BC4 (H2B clustered histone 4): PMID 16307923
- PA2G4 (proliferation-associated 2G4): We identified hBre1 acting as an E3 ligase for Ebp1 and increasing its polyubiquitination; PMID 19037095
